Phenylpropanoid pathway in Cannabis sativa
Early Phenylpropanoid Biosynthetic Steps in Cannabis sativa: Link between Genes and Metabolites. Teresa Docimo, et al. Int J Mol Sci. 2013 Jul;14(7):13626-13644. PMC3742207, F1

Phenylpropanoid pathway in Cannabis sativa. PAL, phenylalanine ammonia lyase; TAL, tyrosine ammonia lyase; C4H, cinnamic acid 4-hydroxylase; 4CL, 4-coumaric acid: CoA ligase; CHS, chalcone synthase; CHI, chalcone isomerase; FS flavonol synthase, F3′H flavonol 3′ hydroxylase; COMT, caffeic acid O-methyltransferase; CCR, cinnamoyl-CoA reductase; CAD, cinnamyl alcohol dehydrogenase.
